ACOT8: pathway-derived functional interactions
Reactome functional interaction network. Organism: Homo sapiens.

ACOT8 is functionally linked, without direction, to [same complex, shared input] PEX10, PEX12, PEX13, PEX14, PEX2, PEX5.